Lipid IV(A) biosynthesis in Neisseria meningitidis serogroup A / serotype 4A (strain DSM 15465 / Z2491)

Class: Glycolipid biosynthesis

Sub-pathway: lipid IV(A) from (3R)-3-hydroxytetradecanoyl-[acyl-carrier-protein] and UDP-N-acetyl-alpha-D-glucosamine
Step 1 of 6: Acyl-[acyl-carrier-protein]--UDP-N-acetylglucosamine O-acyltransferase, gene lpxA (NMA0090), UniProt Q9JX26, EC 2.3.1.129
  a (3R)-hydroxyacyl-[ACP] + UDP-N-acetyl-alpha-D-glucosamine = a UDP-3-O-[(3R)-3-hydroxyacyl]-N-acetyl-alpha-D-glucosamine + holo-[ACP] [RHEA:67812]
  Location: Cytoplasm
  Function: Involved in the biosynthesis of lipid A, a phosphorylated glycolipid that anchors the lipopolysaccharide to the outer membrane of the cell.
  Evidence for the pathway: by sequence model
Step 2 of 6: UDP-3-O-acyl-N-acetylglucosamine deacetylase, gene lpxC (NMA0263), UniProt Q9JWS2, EC 3.5.1.108
  a UDP-3-O-[(3R)-3-hydroxyacyl]-N-acetyl-alpha-D-glucosamine + H2O = a UDP-3-O-[(3R)-3-hydroxyacyl]-alpha-D-glucosamine + acetate [RHEA:67816]
  Cofactors: Zn(2+)
  Evidence for the pathway: by sequence model
Step 4 of 6: UDP-2,3-diacylglucosamine hydrolase, gene lpxH (NMA0723), UniProt Q9JVS0, EC 3.6.1.54
  UDP-2-N,3-O-bis[(3R)-3-hydroxytetradecanoyl]-alpha-D-glucosamine + H2O = 2-N,3-O-bis[(3R)-3-hydroxytetradecanoyl]-alpha-D-glucosaminyl 1-phosphate + UMP + 2 H(+) [RHEA:25213]
  Cofactors: Mn(2+)
  Location: Cell inner membrane; Peripheral membrane protein; Cytoplasmic side
  Evidence for the pathway: by sequence model
Step 6 of 6: Tetraacyldisaccharide 4'-kinase, gene lpxK (NMA0872), UniProt Q9JVE4, EC 2.7.1.130
  a lipid A disaccharide + ATP = a lipid IVA + ADP + H(+) [RHEA:67840]
  Function: Transfers the gamma-phosphate of ATP to the 4'-position of a tetraacyldisaccharide 1-phosphate intermediate (termed DS-1-P) to form tetraacyldisaccharide 1,4'-bis-phosphate (lipid IVA).
  Evidence for the pathway: by sequence model
